[NiFe] hydrogenase maturation in Synechocystis sp. (strain ATCC 27184 / PCC 6803 / Kazusa)

Class: Protein modification

Member: Hydrogenase maturation factor HypC, gene hypC (ssl3580), UniProt P74095
  Function: Involved in the maturation of [NiFe] hydrogenases. Involved in the biosynthesis of the Fe(CN)(2)CO cofactor.
  Evidence for the pathway: by similarity
Member: Carbamoyltransferase HypF, gene hypF (sll0322), UniProt Q55638, EC 6.2.-.-
  C-terminal L-cysteinyl-[HypE protein] + carbamoyl phosphate + ATP + H2O = C-terminal S-carboxamide-L-cysteinyl-[HypE protein] + AMP + phosphate + diphosphate + H(+) [RHEA:55636]
  Evidence for the pathway: by similarity
